Organism: Homo sapiens

Regulation collected from pathway and interaction resources:
1. AR (Androgen receptor) regulates transcription of [this gene product] [HTRIdb; PMID 20610535]

Intercellular roles and location: intracellular

Target: SPATS1
Identifier: Q496A3
Protein name: Spermatogenesis-associated serine-rich protein 1